Straboviridae baseplate wedge protein Gp53
KEGG ortholog K26786
Symbol: gp53

[Pathways]
Virion - Bacteriophages T4 and T7 (map03259)

[Functional classification]
KEGG Orthology (KO) > Brite Hierarchies > Viral protein families > Viral proteins
Viral proteins > dsDNA viruses (phages) > Escherichia phage

[Cross-references]
TC: 1.K.1.1.1

[References]
Miller ES et al. Bacteriophage T4 genome. Microbiol Mol Biol Rev 67:86-156, table of contents (2003) doi:10.1128/mmbr.67.1.86-156.2003
Leiman PG et al. Morphogenesis of the T4 tail and tail fibers. Virol J 7:355 (2010) doi:10.1186/1743-422X-7-355
